Organism: Thermus thermophilus (strain ATCC 27634 / DSM 579 / HB8)

Sub-pathway: heme O from protoheme
Step 1 of 1: Protoheme IX farnesyltransferase, gene ctaB (TTHA0310), UniProt Q5SLI3, EC 2.5.1.141
  heme b + (2E,6E)-farnesyl diphosphate + H2O = Fe(II)-heme o + diphosphate [RHEA:28070]
  Location: Cell inner membrane; Multi-pass membrane protein
  Function: Converts heme B (protoheme IX) to heme O by substitution of the vinyl group on carbon 2 of heme B porphyrin ring with a hydroxyethyl farnesyl side group.

Pathway: heme O biosynthesis (porphyrin-containing compound metabolism) in Thermus thermophilus (strain ATCC 27634 / DSM 579 / HB8).
